PHKB
Oryctolagus cuniculus, iPTMnet

Note: the organism is that of the substrates

Substrates (phosphorylation sites) (1):
- PHKB (phosphorylase kinase regulatory subunit beta): S12 (UniProt); PMID 2108025
